Organism: Lactococcus lactis subsp. lactis (strain IL1403) (Streptococcus lactis)

Sub-pathway: (R,R)-butane-2,3-diol from pyruvate
Step 2 of 3: Alpha-acetolactate decarboxylase, gene aldB (LL1228), UniProt P95676, EC 4.1.1.5
  (2S)-2-acetolactate + H(+) = (R)-acetoin + CO2 [RHEA:21580]

Pathway: (R,R)-butane-2,3-diol biosynthesis (polyol metabolism) in Lactococcus lactis subsp. lactis (strain IL1403) (Streptococcus lactis).
